Reaction: PMF [side 1] + uracil [side 1] = PMF [side 2] + uracil [side 2]
Mass and charge balanced. Transport between compartments.
Compounds:
- PMF (MNXM01; mnx:PMF), H, charge 1, SMILES [H+]
- uracil (MNXM1368456; chebi:17568), C4H4N2O2, charge 0, SMILES O=C1C=CNC(=O)N1

The same reaction in each source database:
- BiGG: H+ [cytosol] + Uracil [cytosol] = H+ [extracellular] + Uracil [extracellular]
- BiGG: H+ [cytosol] + Uracil [cytosol] = H+ [periplasm] + Uracil [periplasm]
- MetaCyc: H+ [outside] + uracil [outside] <=> H+ [inside] + uracil [inside]
- Rhea: uracil(in) + H(+)(in) = uracil(out) + H(+)(out)
- VMH: h [extracellular] + uracil [extracellular] => h [cytosol] + uracil [cytosol]
- VMH: h [periplasm] + uracil [periplasm] => h [cytosol] + uracil [cytosol]

Names: Uracil transport in via proton symport; Uracil transport in via proton symport (periplasm); uracil:proton symport

Source identifiers: BiGG URAt2, BiGG URAt2pp, MetaCyc TRANS-RXN-132, Rhea 29239, VMH URAt2, VMH URAt2pp, VMH URAt2r, VMH URAt2rpp
MetaNetX MNXR195603
